Organism: Homo sapiens

Steps in order:

Step 1. UBF-1 Binds rDNA Promoter
UBF-1 binds directly to the CORE and UCE elements of the ribosomal DNA promoter. This binding is mediated by the HMG boxes (primarily HMG box1). Phosphorylation may play a role in the modulation of UBF's DNA binding activity, as well as in subsequent steps. UBF is thought to bind DNA in a conformation specific manner (as opposed to a sequence specific manner). The binding of UBF to the minor groove of DNA induces strong DNA bending.
Methylcytosine in the promoter of a rRNA gene binds MBD2 (and possibly other Methyl Domain Binding Proteins) and prevents the transcription factor UBF-1 from binding. In mouse, methylation of the cytosine 133 nucleotides upstream of the start of transcription is sufficient. In the human rRNA promoter methylation of cytosines 9, 102, and 347 nucleotides upstream inhibit transcription.
UBTF + rDNA Promoter -> UBF-1:rDNA Promoter
Location: nucleoplasm
Negative regulators: Chromatin (H3K9me2, 5mC):MBD2 | Nucleosome (Deacetylated)
Where:
  UBF-1:rDNA Promoter = complex of UBTF, rDNA Promoter
  Chromatin (H3K9me2, 5mC):MBD2 = complex of MBD2, Chromatin with H3K9me2, 5mC
  Chromatin with H3K9me2, 5mC = complex of methylated DNA, Nucleosome with H3K9me2
  Nucleosome with H3K9me2 = complex of 2 HIST1H4 (H4C1), 2 Histone H2B, 2 Histone H2A, 2 Histone H3 dimethylated at lysine-9
  Histone H2B = any of HIST1H2BK, HIST3H2BB, HIST1H2BA (H2BC1), HIST1H2BC (H2BC4), HIST1H2BD (H2BC5), HIST1H2BL, HIST1H2BN, HIST1H2BM, HIST1H2BB (H2BC3), HIST1H2BH (H2BC9), HIST1H2BO, HIST2H2BE, HIST1H2BJ, H2BFS (H2BC12L)
  Histone H2A = any of Histone H2A-Bbd (H2AB1), HIST1H2AB (H2AC4), HIST1H2AJ, HIST1H2AD (H2AC7), HIST1H2AC (H2AC6), HIST2H2AA3, HIST2H2AC, H2AFJ (H2AJ), H2AFV (H2AZ2), H2AFX (H2AX)
  Histone H3 dimethylated at lysine-9 = any of Me2K10-HIST1H3A (H3C1), Me2K10-HIST2H3A (H3C15), Me2K-10-H3F3A (H3-3A)
  Me2K10-HIST1H3A (H3C1): with N6,N6-dimethyl-L-lysine at 10
  Me2K10-HIST2H3A (H3C15): with N6,N6-dimethyl-L-lysine at 10
  Me2K-10-H3F3A (H3-3A): with N6,N6-dimethyl-L-lysine at 10
  Nucleosome (Deacetylated) = complex of 2 HIST1H4 (H4C1), 2 Histone H2B, 2 Histone H2A, 2 Histone H3
  Histone H3 = any of HIST1H3A (H3C1), HIST2H3A (H3C15), H3F3A (H3-3A)
Evidence (PubMed): 2330041
Leads to: step 2

Step 2. Phosphorylation of UBF-1:rDNA Promoter
Phosphorylation of UBF-1, bound to the promoter, activates UBF-1 and recruits SL1, and eventually polymerase. This phosphorylation of UBF-1 by Erk1, has been shown to both weaken the binding of UBF-1 to DNA and to activate transcription (the authors of the paper showing these data suggest that loosening the binding of UBF-1 with the promoter may somehow promote transcription initiation). Though not definitively worked out phosphorylation of UBF-1 by Erk1 plays a role in the activation of the UBF-1:rDNA complex.
UBF-1:rDNA Promoter + ATP -> ADP + Phosphorylated UBF-1:rDNA promoter
Location: nucleoplasm
Catalysed by: phospho-ERK-1 dimer, MAP kinase activity (EC 2.7.11.24)
Where:
  Phosphorylated UBF-1:rDNA promoter = complex of rDNA Promoter, p-UBTF
  p-UBTF: with phosphorylated residue
  phospho-ERK-1 dimer = complex of 2 p-T202,Y204-MAPK3
  p-T202,Y204-MAPK3: with O-phospho-L-threonine at 202, O4'-phospho-L-tyrosine at 204
Evidence (PubMed): 11741541
Leads on, in another pathway, to: Recruitment of Acetylated SL1 to phosUBF-1:rDNA Promoter

Genes (31): H2AB1, H2AC14, H2AC18, H2AC20, H2AC4, H2AC6, H2AC7, H2AJ, H2AX, H2AZ2, H2BC1, H2BC11, H2BC12, H2BC12L, H2BC13, H2BC14, H2BC15, H2BC17, H2BC21, H2BC26, H2BC3, H2BC4, H2BC5, H2BC9, H3-3A, H3C1, H3C15, H4C1, MAPK3, MBD2, UBTF

Pathway: RNA Polymerase I Promoter Opening
Reactome R-HSA-73728; GO: transcription initiation at RNA polymerase I promoter (GO:0006361)

Parent pathway: RNA Polymerase I Promoter Clearance

The activity of the upstream binding factor (UBF-1) plays an important role in the regulation of rRNA synthesis. Studies reveal that phosphorylation of UBF-1 is required for its interaction with the RNA polymerase I complex, suggesting that phosphorylation of UBF-1 bound to the rDNA promoter during promoter opening modulates the assembly of the transcription initiation complex.